p-271 peptide
Rattus norvegicus, Comparative Toxicogenomics Database, MeSH C557647

Interactions in context:
- p-271 peptide inhibits the reaction [bisphenol A promotes the reaction [Estradiol results in increased secretion of LHB protein]] (PMID 21303948)
- p-271 peptide inhibits the reaction [Estradiol results in increased secretion of LHB protein] (PMID 21303948)
